MNXR180715: acyl-CoA: diacylglycerol acyltransferase (18:1(9Z))

Reaction: (9Z)-octadecenoyl-CoA + 1,2-Diacyl-sn-glycerol (1-octadecanoyl,2-(9Z)-octadecenoyl, 18:0/18:1(9Z)) = CoA + Triacylglycerol (18:0/18:1(9Z)/18:1(9Z))
Not balanced or not checked.
Compounds:
- (9Z)-octadecenoyl-CoA (MNXM1364155; chebi:57387), C39H64N7O17P3S, charge -4, SMILES CCCCCCCC/C=C\CCCCCCCC(=O)SCCNC(=O)CCNC(=O)[C@H](O)C(C)(C)COP(=O)([O-])OP(=O)([O-])OC[C@H]1O[C@@H](N2C=NC3=C2N=CN=C3N)[C@H](O)[C@@H]1OP(=O)([O-])[O-]
- 1,2-Diacyl-sn-glycerol (1-octadecanoyl,2-(9Z)-octadecenoyl, 18:0/18:1(9Z)) (MNXM145575; biggM:12dgr1801819Z)
- CoA (MNXM727276; chebi:57287), C21H32N7O16P3S, charge -4, SMILES CC(C)(COP(=O)([O-])OP(=O)([O-])OC[C@H]1O[C@@H](N2C=NC3=C2N=CN=C3N)[C@H](O)[C@@H]1OP(=O)([O-])[O-])[C@@H](O)C(=O)NCCC(=O)NCCS
- Triacylglycerol (18:0/18:1(9Z)/18:1(9Z)) (MNXM730417; seedM:cpd30578)

The same reaction in each source database:
- ModelSEED rxn34814 (acyl-CoA: diacylglycerol acyltransferase (18:1(9Z)); R_ACOADAGAT1801819Z1819Z): Oleoyl-CoA + 1,2-Diacyl-sn-glycerol (1-octadecanoyl,2-(9Z)-octadecenoyl, 18:0/18:1(9Z)) = CoA + Triacylglycerol (18:0/18:1(9Z)/18:1(9Z))
